RHEA:60784: gibberellin A24 + 2-oxoglutarate + O2 = gibberellin A25 + succinate + CO2 + H(+)

Left side:
- gibberellin A24 [gibberellin A24(2−)]: CHEBI:143957; formula C20H24O5, charge -2; SMILES C=C1C[C@]23C[C@H]1CC[C@H]2[C@]1(C=O)CCC[C@@](C)(C(=O)[O-])[C@H]1[C@@H]3C(=O)[O-]
- 2-oxoglutarate [2-oxoglutarate(2−)]: CHEBI:16810; formula C5H4O5, charge -2; SMILES O=C([O-])CCC(=O)C(=O)[O-]
- O2 [dioxygen]: CHEBI:15379; formula O2, charge 0; SMILES O=O
Right side:
- gibberellin A25 [gibberellin A25(3−)]: CHEBI:143959; formula C20H23O6, charge -3; SMILES C=C1C[C@]23C[C@H]1CC[C@H]2[C@]1(C(=O)[O-])CCC[C@@](C)(C(=O)[O-])[C@H]1[C@@H]3C(=O)[O-]
- succinate [succinate(2−)]: CHEBI:30031; formula C4H4O4, charge -2; SMILES O=C([O-])CCC(=O)[O-]
- CO2 [carbon dioxide]: CHEBI:16526; formula CO2, charge 0; SMILES O=C=O
- H(+) [hydron]: CHEBI:15378; formula H, charge 1; SMILES [H+]
Reaction SMILES (left to right): [H][C@@]12CC[C@@H]3C[C@]1(CC3=C)[C@@H](C(=O)[O-])[C@@]1([H])[C@@]2(C=O)CCC[C@@]1(C)C(=O)[O-].O=C([O-])CCC(=O)C(=O)[O-].O=O>>[H][C@@]12CC[C@@H]3C[C@]1(CC3=C)[C@@H](C(=O)[O-])[C@@]1([H])[C@@]2(C(=O)[O-])CCC[C@@]1(C)C(=O)[O-].O=C([O-])CCC(=O)[O-].O=C=O.[H+]
Status: approved, chemically balanced.
Cross-references: MetaCyc RXN1F-99
Comment: RHEA:60784 part of RHEA:60768

Literature: PMID:7765793, PMID:9177256, PMID:7630935
